MNXR102841: PIK4 18 2 20 4

Reaction: Pail hs 18 2 20 4 + ATP = Pail4p hs 18 2 20 4 + ADP
Not balanced or not checked.
Compounds:
- Pail hs 18 2 20 4 (MNXM147542; biggM:pail_hs_18_2_20_4)
- ATP (MNXM3; chebi:30616), C10H12N5O13P3, charge -4, SMILES NC1=NC=NC2=C1N=CN2[C@@H]1O[C@H](COP(=O)([O-])OP(=O)([O-])OP(=O)([O-])[O-])[C@@H](O)[C@H]1O
- Pail4p hs 18 2 20 4 (MNXM147575; biggM:pail4p_hs_18_2_20_4)
- ADP (MNXM40333; chebi:456216), C10H12N5O10P2, charge -3, SMILES NC1=NC=NC2=C1N=CN2[C@@H]1O[C@H](COP(=O)([O-])OP(=O)([O-])[O-])[C@@H](O)[C@H]1O

The same reaction in each source database:
- BiGG PIK4_18_2_20_4 (PIK4 18 2 20 4): ADP C10H12N5O10P2 + H+ + Pail4p hs 18 2 20 4[c] = ATP C10H12N5O13P3 + Pail hs 18 2 20 4[c]
